Curated chemical-gene interactions, Comparative Toxicogenomics Database (part 2 of 2)
Organism: Mus musculus

- the compound inhibits the reaction [lipopolysaccharide, Escherichia coli O111 B4 results in increased expression of IL1B mRNA] (PMID 24799421)
- the compound inhibits the reaction [Lipopolysaccharides results in increased expression of IL1B mRNA] (PMID 25890327, 26582142)
- the compound inhibits the reaction [Lipopolysaccharides results in increased secretion of IL1B protein] (PMID 26582142)
- the compound inhibits the reaction [Lipopolysaccharides results in increased expression of IL1RN mRNA] (PMID 25890327, 26582142)
- the compound inhibits the reaction [[KRAS mutant form co-treated with TRP53 mutant form] results in increased expression of IL2 protein] (PMID 26390243)
- the compound inhibits the reaction [Imiquimod results in increased secretion of IL22 protein] (PMID 26149470)
- the compound inhibits the reaction [IL3 protein results in increased expression of MYC mRNA] (PMID 25769527)
- the compound inhibits the reaction [IL3 protein results in increased expression of OSM mRNA] (PMID 25769527)
- the compound inhibits the reaction [[KRAS mutant form co-treated with TRP53 mutant form] results in increased expression of IL4 protein] (PMID 26390243)
- the compound inhibits the reaction [[Lipopolysaccharides co-treated with IL4 protein] results in increased expression of IRF8 protein] (PMID 25656449)
- the compound inhibits the reaction [[Lipopolysaccharides co-treated with IL4 protein] results in increased expression of PAX5 protein] (PMID 25656449)
- IL6 protein inhibits the reaction [the compound inhibits the reaction [[KRAS protein mutant form co-treated with Ceruletide] results in increased phosphorylation of STAT3 protein]] (PMID 26390243)
- the compound inhibits the reaction [[KRAS mutant form co-treated with TRP53 mutant form] results in increased expression of IL6 protein] (PMID 26390243)
- the compound inhibits the reaction [[KRAS protein mutant form co-treated with Ceruletide] results in increased expression of IL6 protein] (PMID 26390243)
- the compound inhibits the reaction [lipopolysaccharide, Escherichia coli O111 B4 results in increased expression of IL6 mRNA] (PMID 24799421)
- the compound inhibits the reaction [lipopolysaccharide, Escherichia coli O111 B4 results in increased expression of IL6 protein] (PMID 23420887)
- the compound inhibits the reaction [Lipopolysaccharides results in increased expression of IL6] (PMID 25778533)
- the compound inhibits the reaction [Lipopolysaccharides results in increased expression of IL6 mRNA] (PMID 26582142)
- the compound inhibits the reaction [Lipopolysaccharides results in increased secretion of IL6 protein] (PMID 26582142)
- the compound inhibits the reaction [[INS1 protein co-treated with Dexamethasone co-treated with 1-Methyl-3-isobutylxanthine co-treated with Troglitazone] results in increased expression of PPARG protein] (PMID 26117538)
- the compound inhibits the reaction [[INS1 protein co-treated with Dexamethasone co-treated with 1-Methyl-3-isobutylxanthine] results in increased expression of PPARG mRNA] (PMID 26972250)
- the compound inhibits the reaction [[INS1 protein co-treated with Dexamethasone co-treated with 1-Methyl-3-isobutylxanthine] results in increased phosphorylation of STAT5A protein] (PMID 26972250)
- the compound inhibits the reaction [[INS1 protein co-treated with Dexamethasone co-treated with 1-Methyl-3-isobutylxanthine] results in increased phosphorylation of STAT5B protein] (PMID 26972250)
- the compound inhibits the reaction [Rosiglitazone promotes the reaction [[INS1 protein co-treated with Dexamethasone co-treated with 1-Methyl-3-isobutylxanthine] results in increased expression of PPARG mRNA]] (PMID 26972250)
- the compound inhibits the reaction [[Triiodothyronine co-treated with Rosiglitazone co-treated with INS1 protein co-treated with Dexamethasone co-treated with 1-Methyl-3-isobutylxanthine] results in increased expression of UCP1 mRNA] (PMID 26972250)
- the compound inhibits the reaction [Lipopolysaccharides results in increased expression of IRAK3 mRNA] (PMID 25890327)
- the compound inhibits the reaction [Lipopolysaccharides results in increased expression of IRF1 mRNA] (PMID 25890327, 26582142)
- the compound inhibits the reaction [Lipopolysaccharides results in increased expression of IRF7 mRNA] (PMID 25890327, 26582142)
- the compound inhibits the reaction [Lipopolysaccharides results in increased expression of IRF8 mRNA] (PMID 26582142)
- the compound inhibits the reaction [Lipopolysaccharides results in increased expression of IRF9 mRNA] (PMID 25890327, 26582142)
- the compound inhibits the reaction [Lipopolysaccharides results in increased expression of IRGM1 mRNA] (PMID 25890327)
- the compound inhibits the reaction [Lipopolysaccharides results in increased expression of ISG15 mRNA] (PMID 25890327)
- the compound inhibits the reaction [Lipopolysaccharides results in increased expression of ISG20 mRNA] (PMID 26582142)
- the compound inhibits the reaction [Lipopolysaccharides results in increased expression of ITGA5 mRNA] (PMID 25890327)
- the compound inhibits the reaction [JMJD6 protein binds to PPARG enhancer] (PMID 26117538)
- the compound inhibits the reaction [JMJD6 protein binds to PPARG gene] (PMID 26117538)
- the compound inhibits the reaction [Lipopolysaccharides results in increased expression of KDM4A mRNA] (PMID 25890327)
- the compound inhibits the reaction [Lipopolysaccharides results in increased expression of KLF7 mRNA] (PMID 26582142)
- KMT2A protein results in decreased susceptibility to the compound (PMID 26367796)
- the compound inhibits the reaction [KRAS gene mutant form results in increased expression of MYC protein] (PMID 26390243)
- the compound inhibits the reaction [[KRAS mutant form co-treated with TRP53 mutant form] results in increased expression of MYC protein] (PMID 26390243)
- the compound inhibits the reaction [[KRAS mutant form co-treated with TRP53 mutant form] results in increased phosphorylation of STAT3 protein] (PMID 26390243)
- the compound inhibits the reaction [[KRAS protein mutant form co-treated with Ceruletide] results in increased phosphorylation of STAT3 protein] (PMID 26390243)
- [KRAS gene mutant form results in increased susceptibility to the compound] which results in decreased expression of MYC mRNA (PMID 24045185)
- [KRAS gene mutant form results in increased susceptibility to the compound] which results in decreased expression of MYC protein (PMID 24045185)
- STK11 gene mutant form affects the reaction [[KRAS gene mutant form results in increased susceptibility to the compound] which results in decreased expression of MYC protein] (PMID 24045185)
- the compound results in decreased activity of and results in decreased phosphorylation of LDHA protein (PMID 25762632)
- the compound inhibits the reaction [LDLR gene mutant form results in increased susceptibility to Cholesterol] (PMID 25263595)
- the compound inhibits the reaction [Lipopolysaccharides results in increased expression of LGALS9 mRNA] (PMID 25890327)
- the compound inhibits the reaction [lipopolysaccharide, Escherichia coli O111 B4 results in increased expression of LIF mRNA] (PMID 24799421)
- the compound inhibits the reaction [Lipopolysaccharides results in increased expression of LRRC25 mRNA] (PMID 25890327)
- the compound inhibits the reaction [Lipopolysaccharides results in increased expression of MMP13 mRNA] (PMID 26582142)
- the compound inhibits the reaction [Imiquimod results in increased activity of MPO protein] (PMID 26149470)
- SR 1078 inhibits the reaction [the compound inhibits the reaction [Imiquimod results in increased activity of MPO protein]] (PMID 26149470)
- the compound inhibits the reaction [Dexamethasone results in increased expression of MSTN mRNA] (PMID 23752591)
- the compound inhibits the reaction [Dexamethasone results in increased expression of MSTN protein] (PMID 23752591)
- the compound inhibits the reaction [PKD1 gene mutant form results in increased expression of MYC mRNA] (PMID 25877301)
- the compound inhibits the reaction [PKD1 gene mutant form results in increased expression of MYC protein] (PMID 25877301)
- MYC protein results in decreased susceptibility to the compound (PMID 24394663)
- MYC protein results in increased susceptibility to the compound (PMID 24297863)
- MYCN protein results in increased susceptibility to the compound (PMID 24297863)
- the compound inhibits the reaction [TNFSF11 protein results in increased expression of NFATC1 mRNA] (PMID 24799421)
- the compound inhibits the reaction [lipopolysaccharide, Escherichia coli O111 B4 results in increased expression of NOS2 mRNA] (PMID 24799421)
- the compound inhibits the reaction [Lipopolysaccharides results in increased expression of OASL2 mRNA] (PMID 25890327)
- the compound inhibits the reaction [Lipopolysaccharides results in increased expression of PARP14 mRNA] (PMID 25890327)
- the compound inhibits the reaction [Lipopolysaccharides results in increased expression of PDGFB mRNA] (PMID 25890327)
- the compound inhibits the reaction [Lipopolysaccharides results in increased expression of PILRB2 mRNA] (PMID 25890327)
- the compound inhibits the reaction [POLR2E protein binds to PPARG enhancer] (PMID 26117538)
- the compound inhibits the reaction [POLR2E protein binds to PPARG gene] (PMID 26117538)
- the compound inhibits the reaction [Lipopolysaccharides results in increased expression of PTGS2 mRNA] (PMID 25890327)
- the compound inhibits the reaction [Lipopolysaccharides results in increased expression of RALGDS mRNA] (PMID 25890327)
- the compound inhibits the reaction [lipopolysaccharide, Escherichia coli O111 B4 results in increased phosphorylation of RELA protein] (PMID 24799421)
- the compound inhibits the reaction [Lipopolysaccharides results in increased phosphorylation of and affects the localization of RELA protein] (PMID 25656449)
- the compound inhibits the reaction [Lipopolysaccharides results in increased expression of RHBDF2 mRNA] (PMID 25890327)
- the compound inhibits the reaction [Imiquimod results in increased expression of RORC mRNA] (PMID 26149470)
- the compound inhibits the reaction [Imiquimod results in increased expression of RORC protein] (PMID 26149470)
- the compound inhibits the reaction [Lipopolysaccharides results in increased expression of RSAD2 mRNA] (PMID 25890327)
- the compound inhibits the reaction [Lipopolysaccharides results in increased expression of SLC7A11 mRNA] (PMID 25890327)
- the compound inhibits the reaction [Lipopolysaccharides results in increased expression of SLPI mRNA] (PMID 25890327)
- the compound inhibits the reaction [SUFU gene mutant form results in increased expression of SMO mRNA] (PMID 24973920)
- the compound inhibits the reaction [Lipopolysaccharides results in increased expression of SNX20 mRNA] (PMID 25890327)
- the compound inhibits the reaction [Lipopolysaccharides results in increased expression of SOCS3 mRNA] (PMID 25890327)
- the compound inhibits the reaction [Lipopolysaccharides results in increased expression of TAGAP mRNA] (PMID 25890327)
- the compound inhibits the reaction [Carbon Tetrachloride results in increased expression of TIMP1 mRNA] (PMID 26644586)
- the compound inhibits the reaction [lipopolysaccharide, Escherichia coli O111 B4 results in increased expression of TLR2 mRNA] (PMID 24799421)
- the compound inhibits the reaction [lipopolysaccharide, Escherichia coli O111 B4 results in increased expression of TLR2 protein] (PMID 24799421)
- [the compound co-treated with lipopolysaccharide, Escherichia coli O111 B4] results in decreased expression of TLR4 mRNA (PMID 24799421)
- the compound inhibits the reaction [lipopolysaccharide, Escherichia coli O111 B4 results in increased expression of TLR4 protein] (PMID 24799421)
- the compound affects the reaction [lipopolysaccharide, Escherichia coli O111 B4 affects the expression of TNF mRNA] (PMID 23420887)
- the compound inhibits the reaction [lipopolysaccharide, Escherichia coli O111 B4 results in increased expression of TNF mRNA] (PMID 24799421)
- the compound inhibits the reaction [lipopolysaccharide, Escherichia coli O111 B4 results in increased expression of TNF protein] (PMID 23420887)
- the compound inhibits the reaction [lipopolysaccharide, Escherichia coli O111 B4 results in increased secretion of TNF protein] (PMID 23420887)
- the compound inhibits the reaction [Lipopolysaccharides results in increased expression of TNF] (PMID 25778533)
- the compound inhibits the reaction [Lipopolysaccharides results in increased expression of TNFRSF1B mRNA] (PMID 25890327)
- the compound inhibits the reaction [Lipopolysaccharides results in increased expression of TOR3A mRNA] (PMID 25890327)
- the compound inhibits the reaction [Lipopolysaccharides results in increased expression of TRAF1 mRNA] (PMID 25890327)
- the compound inhibits the reaction [Lipopolysaccharides results in increased expression of TREX1 mRNA] (PMID 25890327)
- the compound inhibits the reaction [Dexamethasone results in increased expression of TRIM63 mRNA] (PMID 23752591)
- the compound inhibits the reaction [Lipopolysaccharides results in increased expression of USP18 mRNA] (PMID 25890327)

Effects on cell and tissue processes:
- the compound inhibits the reaction [Oxygen results in increased angiogenesis], in Retina (PMID 27044328)
- the compound inhibits the reaction [VEGFA protein results in increased angiogenesis], in Blood Vessels (PMID 27044328)
- alvocidib promotes the reaction [the compound results in increased apoptotic process], in Bone and Bones, Tumor Cells, Cultured (PMID 25944566)
- BCL2L11 protein affects the reaction [the compound results in increased apoptotic process] (PMID 27406984)
- BCL2 protein inhibits the reaction [the compound results in increased apoptotic process] (PMID 27406984)
- dinaciclib promotes the reaction [the compound results in increased apoptotic process], in Bone and Bones, Tumor Cells, Cultured (PMID 25944566)
- [Gemcitabine co-treated with the compound] inhibits the reaction [[KRAS mutant form co-treated with TRP53 mutant form] results in decreased apoptotic process], in Pancreatic Ducts (PMID 26390243)
- HhAntag691 promotes the reaction [the compound results in increased apoptotic process], in Brain, Cell Line, Tumor (PMID 24973920)
- the compound affects apoptotic process, in Blood, Cell Line, Tumor (PMID 24394663)
- the compound inhibits the reaction [[KRAS mutant form co-treated with TRP53 mutant form] results in decreased apoptotic process], in Pancreatic Ducts (PMID 26390243)
- the compound promotes the reaction [alvocidib results in increased apoptotic process], in Bone and Bones, Tumor Cells, Cultured (PMID 25944566)
- the compound promotes the reaction [dinaciclib results in increased apoptotic process], in Bone and Bones, Tumor Cells, Cultured (PMID 25944566)
- the compound promotes the reaction [HhAntag691 results in increased apoptotic process], in Brain, Cell Line, Tumor (PMID 24973920)
- the compound results in decreased apoptotic process, in Bone Marrow, Cell Line, Tumor (PMID 25053825)
- [the compound results in decreased apoptotic process] which results in decreased expression of MYC protein, in Bone Marrow, Cell Line, Tumor (PMID 25053825)
- [the compound results in decreased apoptotic process] which results in increased expression of BCL2L11 protein, in Bone Marrow, Cell Line, Tumor (PMID 25053825)
- [the compound results in decreased apoptotic process] which results in increased expression of HEXIM1 protein, in Bone Marrow, Cell Line, Tumor (PMID 25053825)
- the compound results in increased apoptotic process, in Peripheral Nervous System, Cell Line, Tumor (PMID 23430699)
- the compound results in increased apoptotic process, in Peripheral Nervous System, Tumor Cells, Cultured (PMID 23430699)
- the compound results in increased apoptotic process, in Brain, Cell Line, Tumor (PMID 24973920)
- the compound results in increased apoptotic process, in Bone and Bones, Tumor Cells, Cultured (PMID 25944566)
- the compound results in increased apoptotic process (PMID 27406984)
- [KRAS gene mutant form results in increased susceptibility to the compound] which results in increased apoptotic process, in Lung (PMID 24045185)
- STK11 gene mutant form inhibits the reaction [[KRAS gene mutant form results in increased susceptibility to the compound] which results in increased apoptotic process], in Lung (PMID 24045185)
- Vorinostat promotes the reaction [the compound inhibits the reaction [[KRAS mutant form co-treated with TRP53 mutant form] results in decreased apoptotic process]], in Pancreatic Ducts (PMID 26390243)
- the compound inhibits the reaction [Adjuvants, Immunologic results in increased B cell differentiation], in Germinal Center (PMID 25656449)
- the compound results in increased cell death, in Neurons, Cell Line, Tumor (PMID 25174395)
- the compound results in increased cell death, in Neurons (PMID 25174395)
- [Dasatinib co-treated with the compound] inhibits the reaction [[DDR2 protein mutant form co-treated with TRP53 gene mutant form] results in increased cell population proliferation], in Lung (PMID 26206333)
- [Gemcitabine co-treated with the compound] inhibits the reaction [[KRAS mutant form co-treated with TRP53 mutant form] results in increased cell population proliferation], in Pancreatic Ducts (PMID 26390243)
- GLI2 protein inhibits the reaction [the compound results in decreased cell population proliferation], in Brain, Cell Line, Tumor (PMID 24973920)
- HhAntag691 promotes the reaction [the compound results in decreased cell population proliferation], in Brain, Cell Line, Tumor (PMID 24973920)
- IL6 protein inhibits the reaction [the compound inhibits the reaction [[KRAS protein mutant form co-treated with Ceruletide] results in increased cell population proliferation]], in Pancreas (PMID 26390243)
- the compound affects cell population proliferation, in Thyroid Gland (PMID 27440272)
- [the compound co-treated with Doxorubicin] results in decreased cell population proliferation, in Bone and Bones, Tumor Cells, Cultured (PMID 25944566)
- the compound inhibits the reaction [[KRAS mutant form co-treated with TRP53 mutant form] results in increased cell population proliferation], in Pancreatic Ducts (PMID 26390243)
- the compound inhibits the reaction [[KRAS protein mutant form co-treated with Ceruletide] results in increased cell population proliferation], in Pancreas (PMID 26390243)
- the compound inhibits the reaction [lipopolysaccharide, Escherichia coli O111 B4 results in increased cell population proliferation], in Spleen, B-Lymphocytes (PMID 24319289)
- the compound inhibits the reaction [[LMO2 protein co-treated with TAL1 protein] results in increased cell population proliferation], in Blood, Cell Line, Tumor (PMID 24394663)
- the compound inhibits the reaction [PKD1 gene mutant form results in increased cell population proliferation], in Kidney, Epithelial Cells (PMID 25877301)
- the compound inhibits the reaction [[SMO protein mutant form results in decreased susceptibility to HhAntag691] which results in increased cell population proliferation], in Brain, Cell Line, Tumor (PMID 24973920)
- the compound inhibits the reaction [[SMO protein mutant form results in decreased susceptibility to sonidegib] which results in increased cell population proliferation], in Brain, Cell Line, Tumor (PMID 24973920)
- the compound promotes the reaction [HhAntag691 results in decreased cell population proliferation], in Brain, Cell Line, Tumor (PMID 24973920)
- the compound results in decreased cell population proliferation, in Blood, Cell Line, Tumor (PMID 25982114)
- the compound results in decreased cell population proliferation, in T-Lymphocytes (PMID 27078884)
- the compound results in decreased cell population proliferation, in Brain, Tumor Cells, Cultured (PMID 24297863)
- the compound results in decreased cell population proliferation, in Cell Line, Tumor (PMID 23430699)
- the compound results in decreased cell population proliferation, in Peripheral Nervous System, Tumor Cells, Cultured (PMID 23430699)
- the compound results in decreased cell population proliferation, in Brain, Cell Line, Tumor (PMID 24973920)
- the compound results in decreased cell population proliferation, in Bone and Bones, Cell Line, Tumor (PMID 24646477)
- the compound results in decreased cell population proliferation, in Skin, Cell Line, Tumor (PMID 24973920)
- the compound results in decreased cell population proliferation, in Bone and Bones, Tumor Cells, Cultured (PMID 25944566)
- the compound results in decreased cell population proliferation, in Ovary, Cell Line, Tumor (PMID 25762632)
- the compound results in decreased cell population proliferation, in Neurons (PMID 25174395)
- the compound results in decreased cell population proliferation, in Hepatocytes, Cells, Cultured (PMID 26644586)
- the compound results in decreased cell population proliferation, in B-Lymphocytes (PMID 27078884)
- the compound results in decreased cell population proliferation, in Leukocytes (PMID 27078884)
- [KRAS gene mutant form results in increased susceptibility to the compound] which results in decreased cell population proliferation, in Lung (PMID 24045185)
- MYCN protein affects the reaction [the compound results in decreased cell population proliferation], in Cell Line, Tumor (PMID 23430699)
- STK11 gene mutant form affects the reaction [[KRAS gene mutant form results in increased susceptibility to the compound] which results in decreased cell population proliferation], in Lung (PMID 24045185)
- Vorinostat promotes the reaction [the compound inhibits the reaction [[KRAS mutant form co-treated with TRP53 mutant form] results in increased cell population proliferation]], in Pancreatic Ducts (PMID 26390243)
- the compound results in increased erythrocyte development, in Blood, Cell Line, Tumor (PMID 26941288)
- the compound inhibits the reaction [[INS1 protein co-treated with Dexamethasone co-treated with 1-Methyl-3-isobutylxanthine co-treated with Troglitazone] results in increased fat cell differentiation], in Fibroblasts, Cell Line, Tumor (PMID 26117538)
- the compound inhibits the reaction [Adjuvants, Immunologic results in increased germinal center formation], in Spleen (PMID 25656449)
- the compound results in increased histone H3-K36 trimethylation, in B-Lymphocytes, Cell Line, Tumor (PMID 24466310)
- the compound results in decreased lactate biosynthetic process, in Ovary, Cell Line, Tumor (PMID 25762632)
- the compound inhibits the reaction [Bleomycin results in increased leukocyte migration involved in inflammatory response], in Bronchi (PMID 23759512)
- the compound inhibits the reaction [TNF protein results in increased leukocyte tethering or rolling], in Venules (PMID 25263595)
- the compound results in increased negative regulation of cell population proliferation, in T-Lymphocytes, Cells, Cultured (PMID 29200404)
- the compound affects negative regulation of mitotic cell cycle, in Blood, Cell Line, Tumor (PMID 24394663)
- the compound affects the reaction [PKD1 gene mutant form results in increased negative regulation of mitotic cell cycle], in Kidney, Epithelial Cells, Cell Line (PMID 25877301)
- the compound results in decreased negative regulation of mitotic cell cycle, in Brain, Tumor Cells, Cultured (PMID 24297863)
- the compound results in increased negative regulation of mitotic cell cycle, in Peripheral Nervous System, Cell Line, Tumor (PMID 23430699)
- the compound results in increased negative regulation of mitotic cell cycle, in Brain, Cell Line, Tumor (PMID 24973920)
- MYC protein inhibits the reaction [the compound affects the reaction [PKD1 gene mutant form results in increased negative regulation of mitotic cell cycle]], in Kidney, Epithelial Cells, Cell Line (PMID 25877301)
- the compound inhibits the reaction [lipopolysaccharide, Escherichia coli O111 B4 results in increased protein localization to nucleus], in Macrophages, Cell Line (PMID 24799421)
- the compound inhibits the reaction [VEGFA protein affects regulation of vascular permeability], in Blood Vessels (PMID 27044328)
- the compound inhibits the reaction [Butyric Acid results in decreased stem cell differentiation], in Embryonic Stem Cells (PMID 25393219)
- the compound inhibits the reaction [Valproic Acid results in decreased stem cell differentiation], in Embryonic Stem Cells (PMID 25393219)
- the compound results in increased stem cell differentiation, in Embryonic Stem Cells (PMID 25393219)
- the compound results in decreased transcription elongation by RNA polymerase II, in NIH 3T3 Cells (PMID 25383670)
- the compound results in decreased transcription initiation at RNA polymerase II promoter, in NIH 3T3 Cells (PMID 25383670)
- the compound results in decreased viral genome integration into host DNA, in NIH 3T3 Cells (PMID 24183673)
- the compound inhibits the reaction [[INS1 protein co-treated with Dexamethasone co-treated with 1-Methyl-3-isobutylxanthine] results in increased white fat cell differentiation], in 3T3-L1 Cells (PMID 26972250)
- the compound inhibits the reaction [Rosiglitazone promotes the reaction [[INS1 protein co-treated with Dexamethasone co-treated with 1-Methyl-3-isobutylxanthine] results in increased white fat cell differentiation]], in 3T3-L1 Cells (PMID 26972250)

Compound: (+)-JQ1 compound (MeSH C561695)
